Organism: Homo sapiens
Source: CORUM
Purification: anti bait coimmunoprecipitation
Reference: PMID 12724401

Subunits (11):
- BLM (BLM RecQ like helicase): RecQ-like DNA helicase BLM
- FANCA (FA complementation group A): Fanconi anemia group A protein
- FANCB (FA complementation group B): Fanconi anemia group B protein
- FANCC (FA complementation group C): Fanconi anemia group C protein
- FANCE (FA complementation group E): Fanconi anemia group E protein
- FANCF (FA complementation group F): Fanconi anemia group F protein
- FANCG (FA complementation group G): Fanconi anemia group G protein
- FANCL (FA complementation group L): E3 ubiquitin-protein ligase FANCL
- RMI1 (RecQ mediated genome instability 1): RecQ-mediated genome instability protein 1
- RPA1 (replication protein A1): Replication protein A 70 kDa DNA-binding subunit
- TOP3A (DNA topoisomerase III alpha): DNA topoisomerase 3-alpha

Complex: FA complex (Fanconi anemia complex)
The FA complex contains several other proteins of unknown function, called FAAPs.
Functions: nucleus; DNA damage response; protein ubiquitination
Disease: FA complex is involved in Fanconi anemia (FA) disease.
